decreased methylation of dopamine transporter promoter leads to decreased dopamine
Key event relationship 1621, AOP-Wiki
Upstream event: decreased methylation of dopamine transporter promoter
Downstream event: decreased dopamine

Part of:
- Epigenetic modification of PPARG leading to adipogenesis (AOP 72)